WNT2 (Homo sapiens): relations recorded in Comparative Toxicogenomics Database
This database curates links between chemicals and genes. Its gene-to-gene pairs are inferred by rule, often only because both genes are linked to the same chemical, so the cited papers may not show a direct effect.

WNT2 has its expression controlled by CA9 [PMID 26305601]; NOG [PMID 27188386].
WNT2 has its state changed by CXCL8 [PMID 25435355, 28238931]; HSPA1A [PMID 25435355, 31730894].
WNT2 is affected by 1-nitropyrene [PMID 21540303]; 17beta-estradiol [PMID 15072547, 32145629]; 2,3,7,8-tetrachlorodibenzodioxine [PMID 23238561, 36370075]; 5-aza-2'-deoxycytidine [PMID 30303745]; N-methyl-N'-nitro-N-nitrosoguanidine [PMID 12634122]; Resveratrol [PMID 25061499, 25896424]; S-(1,2-dichlorovinyl)-L-cysteine [PMID 35811015]; afimoxifene [PMID 15072547]; all-trans-retinoic acid [PMID 17045167]; arsenite(3-) [PMID 23974009]; benzo[a]pyrene [PMID 25435355, 27901495]; bisphenol A [PMID 30303745]; cadmium dichloride [PMID 12634122]; deguelin [PMID 19861542]; dichromium trioxide [PMID 12634122]; dorsomorphin [PMID 27188386]; doxorubicin [PMID 29803840]; entinostat [PMID 27188386]; ethanol [PMID 31059573]; ethylparaben [PMID 37690743]; fulvestrant [PMID 15072547]; lead diacetate [PMID 12634122]; lipopolysaccharide [PMID 35811015]; silicon dioxide [PMID 21540303]; sodium arsenite [PMID 12634122].
WNT2 is affected by triclosan [PMID 30510588]; valproic acid [PMID 20734317, 23179753, 26272509, 27188386, 29154799].